Regulator: F2RL3
Type: protein
Organism: Homo sapiens
Identifier: Q96RI0
Protein name: Proteinase-activated receptor 4

Targets:
F2RL3 up-regulates GNA12 by binding. PMID 22318735
F2RL3 up-regulates GNA13 by binding. PMID 22318735
F2RL3 up-regulates the activity of GNA14 by binding. PMID 31160049
F2RL3 up-regulates the activity of GNAI1 by binding. PMID 31160049
F2RL3 up-regulates GNAI1 by binding. PMID 17158345
F2RL3 up-regulates the activity of GNAI3 by binding. PMID 31160049
F2RL3 up-regulates the activity of GNAL by binding. PMID 31160049
F2RL3 up-regulates the activity of GNAO1 by binding. PMID 31160049
F2RL3 up-regulates the activity of GNAQ by binding. PMID 31160049
F2RL3 up-regulates the activity of GNAS by binding. PMID 31160049
F2RL3 up-regulates the activity of GNAZ by binding. PMID 31160049